PKP3 (Homo sapiens): relations recorded in Comparative Toxicogenomics Database
Gene-to-gene relations here were derived automatically, often by joining two papers through a shared chemical. They need not mean that one gene acts on the other.

PKP3 has its expression controlled by NOG [PMID 27188386].
PKP3 is affected by 2,3,7,8-tetrachlorodibenzodioxine [PMID 17035482, 23152189, 33387578]; N(alpha)-methyl-L-tryptophan [PMID 31054353]; Resveratrol [PMID 18089832, 23557933]; S-(1,2-dichlorovinyl)-L-cysteine [PMID 35811015]; aristolochic acid A [PMID 33212167]; benzo[a]pyrene [PMID 27901495]; bis(2-chloroethyl) sulfide [PMID 19845377]; caffeine [PMID 35688186]; calcitriol [PMID 26485663]; cobalt dichloride [PMID 19376846]; copper(II) sulfate [PMID 19549813]; coumarin [PMID 35688186]; dorsomorphin [PMID 27188386]; lipopolysaccharide [PMID 35811015]; nickel sulfate [PMID 18651567]; perfluorooctanoic acid [PMID 26879310]; ribonucleotide; sodium arsenite [PMID 29301061, 34032870]; triclosan [PMID 30510588]; urethane [PMID 28818685]; valproic acid [PMID 23527032, 26272509, 27188386, 29154799].